MNXR196509: hexopyranoside-cytochrome c oxidoreductase

Reaction: sucrose (MNXM1104180) + Acceptor (MNXM8975) = 3-dehydro-alpha-D-glucosyl beta-D-fructofuranoside (MNXM2937) + a reduced two electron carrier (MNXM36)
Not balanced or not checked.
Compounds:
- sucrose (MNXM1104180; chebi:17992), C12H22O11, charge 0, SMILES OC[C@H]1O[C@@](CO)(O[C@H]2O[C@H](CO)[C@@H](O)[C@H](O)[C@H]2O)[C@@H](O)[C@@H]1O
- Acceptor (MNXM8975; keggC:C00028)
- 3-dehydro-alpha-D-glucosyl beta-D-fructofuranoside (MNXM2937; chebi:17429), C12H20O11, charge 0, SMILES O=C1[C@@H](O)[C@@H](O[C@]2(CO)O[C@H](CO)[C@@H](O)[C@@H]2O)O[C@H](CO)[C@H]1O
- a reduced two electron carrier (MNXM36; metacycM:Donor-H2), H4*, charge 0, SMILES [H][*]([H])([H])[H]
EC numbers: 1.1.99.13 (glucoside 3-dehydrogenase (acceptor))

The same reaction in each source database:
- MetaCyc RXN-22804: sucrose + an oxidized electron carrier => 3'-dehydrosucrose + a reduced two electron carrier
- ModelSEED rxn19816 (hexopyranoside-cytochrome c oxidoreductase; D-aldohexopyranoside dehydrogenase; D-aldohexoside:(acceptor) 3-oxidoreductase; D-aldohexoside:acceptor 3-oxidoreductase; D-aldohexoside:cytochrome c oxidoreductase; D-glucoside 3-dehydrogenase; GLUCOSIDE-3-DEHYDROGENASE-RXN.c; glucoside 3-dehydrogenase): Sucrose + Acceptor = 3-Ketosucrose + Donor-H2
